Reaction: L-lysine [side 1] + L-arginine [side 2] = L-lysine [side 2] + L-arginine [side 1]
Mass and charge balanced. Transport between compartments.

The same reaction in each source database:
- BiGG: L-Arginine [cytosol] + L-Lysine [extracellular] = L-Lysine [cytosol] + L-Arginine [extracellular]
- Rhea: L-lysine(out) + L-arginine(in) = L-lysine(in) + L-arginine(out)
- VMH: L-lysine [cytosol] + L-arginine [extracellular] => L-lysine [extracellular] + L-arginine [cytosol]

Names: Arginine/Lysine exchanger (Arg in)

Source identifiers: BiGG ARGLYSex, Rhea 70827, VMH ARGLYSex
MetaNetX MNXR95944
